Reaction: cyclohexane-1,3-dione (MNXM1368813) + H2O (WATER) = H(+) (MNXM1) + 5-oxohexanoate (MNXM4400)
Mass and charge balanced.
Compounds:
- cyclohexane-1,3-dione (MNXM1368813; chebi:17766), C6H8O2, charge 0, SMILES O=C1CCCC(=O)C1
- H2O (WATER; mnx:WATER), H2O, charge 0, SMILES [H]O[H]
- H(+) (MNXM1; mnx:PROTON), H, charge 1, SMILES [H+]
- 5-oxohexanoate (MNXM4400; chebi:12154), C6H9O3, charge -1, SMILES CC(=O)CCCC(=O)[O-]

The same reaction in each source database:
- KEGG: Cyclohexane-1,3-dione + H2O <=> 5-Oxohexanoic acid
- MetaCyc: cyclohexane-1,3-dione + H2O => 5-oxohexanoate + H+
- Rhea: cyclohexane-1,3-dione + H2O = 5-oxohexanoate + H(+)

Names: cyclohexane-1,3-dione acylhydrolase (decyclizing); cyclohexane-1,3-dione hydrolase
EC numbers: 3.7.1.10 (cyclohexane-1,3-dione hydrolase)
Source identifiers: KEGG R03211, MetaCyc CYCLOHEXANE-13-DIONE-HYDROLASE-RXN, Rhea 16473
MetaNetX MNXR195713
